A biochemical reaction

## Equation
Stearoyl-CoA + 3 Methylmalonyl-CoA + 6 NADPH + 6 H+ + Acyl-carrier protein <=> C27-Mycolipanoyl-[acp] + 4 CoA + 3 CO2 + 6 NADP+ + 3 H2O

## Compounds
  H2O (C00001, H2O)
  NADPH (C00005, C21H30N7O17P3)
  NADP+ (C00006, C21H29N7O17P3)
  CoA (C00010, C21H36N7O16P3S)
  CO2 (C00011, CO2)
  H+ (C00080, H)
  Acyl-carrier protein (C00229, HSR)
  Stearoyl-CoA (C00412, C39H70N7O17P3S)
  Methylmalonyl-CoA (C02557, C25H40N7O19P3S)
  C27-Mycolipanoyl-[acp] (C21394, C27H53OSR)

## Substrate-product pairs
  Acyl-carrier protein / C27-Mycolipanoyl-[acp] (RC00039)
  Stearoyl-CoA / C27-Mycolipanoyl-[acp] (RC03439)

This reaction is stearoyl-CoA:methylmalonyl-CoA C-acyltransferase (mycolipanoate-forming).
KEGG reaction R11451

## Enzymes
  mycolipanoate synthase (EC 2.3.1.252)

## Orthologs
  mycolipanoate synthase (pks3_4, K12432)

## Comment
  Acy-carrier protein is acp domain of the enzyme itself.
